3-D-Glucuronosyl-N2,6-disulfo-beta-D-glucosamine (cpd02848) in ModelSEED biochemistry

formula C12H18NO17S2, charge -3, mass 512.0; SMILES O=C([O-])[C@H]1OC(O[C@H]2[C@H](O)[C@@H](COS(=O)(=O)[O-])O[C@@H](O)[C@@H]2NS(=O)(=O)[O-])[C@H](O)[C@@H](O)[C@@H]1O; InChIKey CRPMVGCTWVCEFA-STDISIGGSA-K

Synonyms: 2-deoxy-3-O-(D-glucopyranosyluronate)-6-O-sulfonato-2-(sulfonatoamino)-beta-D-glucopyranose; 3-D-glucuronosyl-N(2),6-disulfo-beta-D-glucosamine; 3-D-glucuronosyl-N(2),6-disulfonato-beta-D-glucosamine trianion

KEGG C04674; ChEBI 58150

Consumed in:
- H2O + 3-D-Glucuronosyl-N2,6-disulfo-beta-D-glucosamine <=> Glucuronate + N2,6-Disulfo-D-glucosamine (rxn03110, EC 3.2.1.56)
- H2O + 3-D-Glucuronosyl-N2,6-disulfo-beta-D-glucosamine <=> N2,6-Disulfo-D-glucosamine + beta-D-Glucuronic acid (rxn15475, EC 3.2.1.56)
- H2O + 3-D-Glucuronosyl-N2,6-disulfo-beta-D-glucosamine <=> Glucuronate + N(2),6-disulfo-D-glucosamine (rxn48952)